GLI1 (Homo sapiens): relations recorded in PhosphoSitePlus

GLI1 has its phosphorylation controlled by DYRK1A [PMID 12138125, 26190112, 26843621, 28562331, 28735864]; MAP3K11 [PMID 34052323]; MAP3K3 [PMID 23446420, 26190112, 26603838, 28562331, 29662197, 32102879]; MAPK1 [PMID 26190112, 28562331, 35831023]; PRKAA1 [PMID 26190112, 26843621, 28562331, 28735864]; PRKAA2 [PMID 26190112, 26603838, 26843621, 28562331, 28735864, 29662197 and 2 more]; PRKACA [PMID 16293631, 16421275, 16705181, 17283082, 19056373, 19081070 and 2 more]; PRKCI [PMID 23446420, 29662197]; RPS6KB1 [PMID 22439934].